Reaction catalysed:
- (4R)-ipsdienol + NADP(+) = ipsdienone + NADPH + H(+)
- (4R)-ipsdienol + NAD(+) = ipsdienone + NADH + H(+)
Rhea reactions: (4R)-ipsdienol + NADP(+) = ipsdienone + NADPH + H(+) (RHEA:45116); (4R)-ipsdienol + NAD(+) = ipsdienone + NADH + H(+) (RHEA:45120)

Swiss-Prot proteins (1 in 1 organisms):
- Ips pini (Pine engraver beetle): IDOLDH (G5DGA8)

This is EC 1.1.1.386, ipsdienol dehydrogenase.
Other names: IDOLDH
Class: Oxidoreductases (EC 1.-.-.-) > Acting on the CH-OH group of donors (EC 1.1.-.-) > With NAD(+) or NADP(+) as acceptor (EC 1.1.1.-)
Comments:
- The enzyme is involved in pheromone production by the pine engraver beetle, Ips pini.
